hsa-miR-630
Homo sapiens, miRTarBase

Content: experimentally tested microRNA to target interactions; genes are those of the organism named

Repressed targets with strong evidence (11):
- BCL2 (BCL2 apoptosis regulator): Immunoblot, Luciferase reporter assay, qRT-PCR; Immunoblot, Luciferase reporter assay, qRT-PCR, Other; PMID 21274007, 26263387
- BCL2L2 (BCL2 like 2): Immunoblot, Luciferase reporter assay, qRT-PCR; Luciferase reporter assay, Western blot (site AGAAUACA); PMID 21274007, 26263387
- CDC14A (cell division cycle 14A): Luciferase reporter assay, Western blot; PMID 28386351
- FOXM1 (forkhead box M1): qRT-PCR, Western blot; PMID 28601080
- IGF1R (insulin like growth factor 1 receptor): ELISA, Immunoblot, qRT-PCR, wound healing assays, transwell insert, anoikis assay; Chip, Luciferase assay, Microarray, QRTPCR, Western blot (site GUGUAUAUAGACAAAAGAAUACA); PMID 24655723, 23675407
- MTDH (metadherin): Luciferase reporter assay, qRT-PCR, Western blot (site ACCUCCAGUUAUCAGGAAUAGAU, ACCUCCAGUUAUCAGGUAAAGAU); PMID 26595523
- POU2F2 (POU class 2 homeobox 2): Luciferase reporter assay, Western blotting, Immunoprecipitaion (IP), qRT-PCR (site CAAUGCUAUCUAACCAGAAUACA); PMID 31649850
- SNAI2 (snail family transcriptional repressor 2): Luciferase reporter assay (site UACUCGAACAGAAUGCA, UGUUUACUCAAAAAAAA); Luciferase reporter assay (site UACUCGAACAGAAUGCA); PMID 23434592, 23435373
- TLR4 (toll like receptor 4): Luciferase reporter assay, qRT-PCR (site AACATAAGTTAGTTTTTCCTTTTT); PMID 36926413
- TP53RK (TP53 regulating kinase): Luciferase reporter assay, Western blot; PMID 26263387
- YAP1 (Yes1 associated transcriptional regulator): Immunoblot, Luciferase reporter assay, qRT-PCR; PMID 21274007

Weak evidence from HITS-CLIP, PMID 19536157 (11):
CERS4, KCNMB3, A1CF, DIP2A, LRRC2, TMEM196, MRO, PPWD1, SELE, DCTN4, APOL6

Weak evidence from HITS-CLIP, PMID 23313552 (3):
CPS1, SMNDC1, PACRGL

Weak evidence from HITS-CLIP, PMID 23824327 (14):
- TIMM8A (translocase of inner mitochondrial membrane 8A)
- PAFAH1B1 (platelet activating factor acetylhydrolase 1b regulatory subunit 1)
- LILRA2 (leukocyte immunoglobulin like receptor A2)
- PAK5 (p21 (RAC1) activated kinase 5)
- PPM1F (protein phosphatase, Mg2+/Mn2+ dependent 1F)
- TNFAIP8 (TNF alpha induced protein 8)
- CD226 (CD226 molecule)
- CD200 (CD200 molecule)
- VLDLR (very low density lipoprotein receptor)
- LSAMP (limbic system associated membrane protein)
- STARD3NL (STARD3 N-terminal like)
- KLHL28 (kelch like family member 28)
- TMEM192 (transmembrane protein 192)
- ATXN1 (ataxin 1)

Weak evidence from HITS-CLIP, PMID 27418678 (3):
CYP4V2, JAKMIP2, MX2

Weak evidence from Microarray, PMID 22942087 (4):
GJC1, PDGFRA, TGFBR2, TOB2

Weak evidence from Microarray, PMID 22995316 (1):
- BTLA (B and T lymphocyte associated)

Weak evidence from PAR-CLIP, HITS-CLIP, PMID 21572407 (1):
- UBR3 (ubiquitin protein ligase E3 component n-recognin 3)

Weak evidence from PAR-CLIP, PMID 20371350 (4):
H3-3B, FOXK1, USP45, PLEKHA1

Weak evidence from PAR-CLIP, PMID 21572407 (6):
CCDC6, IGF2BP1, KLF13, LRIG3, PPP2CA, ZNF260

Weak evidence from PAR-CLIP, PMID 22012620 (5):
ZNF502 ZFHX3 SMURF2 C18orf32 CCN1

Weak evidence from PAR-CLIP, PMID 22100165 (3):
PARP3 ZNF70 GEMIN6

Weak evidence from PAR-CLIP, PMID 22291592 (2):
- GPR26 (G protein-coupled receptor 26)
- PTPRT (protein tyrosine phosphatase receptor type T)

Weak evidence from PAR-CLIP, PMID 23592263 (4):
CTHRC1, TMTC3, ARPP19, EIF5

Weak evidence from PAR-CLIP, PMID 23708386 (1):
DMAC2L

Weak evidence from PAR-CLIP, PMID 24398324 (2):
- CNOT6 (CCR4-NOT transcription complex subunit 6)
- RBFOX2 (RNA binding fox-1 homolog 2)

Weak evidence from PAR-CLIP, PMID 26701625 (1):
- YY1 (YY1 transcription factor)

Weak evidence from PAR-CLIP, PMID 27292025 (1):
IL6R
